Organism: Arthrobacter sp. (strain FB24)

Sub-pathway: 1-deoxy-D-xylulose 5-phosphate from D-glyceraldehyde 3-phosphate and pyruvate
Step 1 of 1: 1-deoxy-D-xylulose-5-phosphate synthase, gene dxs (Arth_1645), UniProt A0JVG9, EC 2.2.1.7
  D-glyceraldehyde 3-phosphate + pyruvate + H(+) = 1-deoxy-D-xylulose 5-phosphate + CO2 [RHEA:12605]
  Cofactors: Mg(2+), thiamine diphosphate
  Evidence for the pathway: by sequence model

Pathway: 1-deoxy-D-xylulose 5-phosphate biosynthesis (metabolic intermediate biosynthesis) in Arthrobacter sp. (strain FB24).
